One subsystem of Feist2007_EcMetabol_flux1 (BioModels MODEL3023609334), a genome-scale metabolic model of Escherichia coli: 4 reactions and 4 genes.

- 2 Glyoxylate + H -> 2 Hydroxy 3 oxopropanoate + CO2 in the cytosol. glyoxalate carboligase (EC 4.1.1.47), encoded by gcl.
- ATP + R Glycerate -> 3 Phospho D glycerate + ADP + H in the cytosol. glycerate kinase (EC 2.7.1.31), encoded by glxK.
- Glyoxylate + H + Nicotinamide adenine dinucleotide reduced -> Glycolate + NAD+ in the cytosol. Glycolate dehydrogenase NAD (EC 1.1.1.26, 1.1.1.29, 1.1.1.79), encoded by ghrB or ghrA.
- Glyoxylate + H + Nicotinamide adenine dinucleotide phosphate reduced -> Glycolate + NADP+ in the cytosol. Glycolate dehydrogenase NADP (EC 1.1.1.26), encoded by ghrB or ghrA.

Subsystem: Glyoxylate Metabolism